Function of the co-chaperone ERdj4 in diverse (patho-)physiological conditions
The function of the co-chaperone ERdj4 in diverse (patho-)physiological conditions. Lea Daverkausen-Fischer, et al. Cell Mol Life Sci. 2022;79(1):9. PMC8702508, F1

Schematic illustration of the ERDJ4-mediated ER-stress response. Under control conditions, the IRE1α/BiP complex is stabilized by ERDJ4, thereby inhibiting the IRE1α-induced signaling pathway. When increasing amounts of misfolded protein accumulate in the ER, ERDJ4 binds to it to transport it to BiP for initiation of its refolding (ER stress). Upon dissociation of ERDJ4 and BiP from the IRE1α/BiP/ERDJ4 complex, the IRE1α signaling pathway is initiated causing splicing of Xbp1 mRNA and its translation into XBP1 protein, which travels to the nucleus to activate transcription of chaperones, such as ERdj4
